Cholesterol metabolism is necessary to defend against foreign antigens
Leveraging altered lipid metabolism in treating B cell malignancies. Jaewoong Lee, et al. Prog Lipid Res. 2024 Jul 17;95(NA). PMC11347096, F3

Cholesterol metabolism is necessary to defend against foreign antigens. Upon viral infection, including influenza or SARS-CoV, IFITM3 expression is upregulated through IFN receptor-mediated activation of the JAK/STAT pathway. Subsequently, the accumulated IFITM3 proteins within endosomal membranes induce negative membrane curvature by inserting the amphipathic helix structure into the endosomal membrane. The amphipathic helix of IFITM3 directly interacts with cholesterol, increasing membrane rigidity. Consequently, the accumulation of cholesterol at the endosomal membrane restricts the release of viral particles into the cytosol, thus blocking viral infection. In B cells, activated BCR signaling induces the localization of IFITM3 at the lipid raft in the plasma membrane, where IFITM3 amplifies BCR-PI3K-AKT signaling upon encountering antigens. In response to the recognition of conserved patterns displayed in bacteria or viruses, activation of TLRs harboring cholesterol-binding motifs depends on the accumulation of cholesterol at the lipid raft. mTOR signaling downstream of active BCR promotes the nuclear accumulation of SREBP2. SREBP2 upregulates the levels of molecules involved in cholesterol synthesis, such as HMGCR, which, in turn, feed cholesterol forward to contributes to B cell activation against foreign antigens. Conversely, high cholesterol conditions block SREBP2 activation, and instead induces oxysterol-mediated activation of LXRs promoting the elimination of excess cholesterol via upregulation of cholesterol transporters such as ABCA1

Text mining of the figure suggests these Homo sapiens genes: CD19, BCR, IFITM3, ABCA1, BTK, MYD88, SYK, SRC, MTOR, HMGCR, ABCG1
